Reaction: H+ + Fumarate + Deamino-NADH <-> Deamino-NAD+ + Succinate (SABIO-RK)

Klebsiella pneumoniae: fumarate reductase (NADH) (EC 1.3.1.6), KPK_2907 (B5XRB0). Source: A new water-soluble bacterial NADH: fumarate oxidoreductase (PMID 33107907).
  - Fumarate + H+ + Deamino-NADH => Succinate + Deamino-NAD+; cofactor Riboflavin-5-phosphate, FAD; rate law Michaelis-Menten; recombinant; 25 °C; Km(Deamino-NADH) 0.0001 M, concentration(Deamino-NADH) 0 to 0.00015 M